Organism: Rattus norvegicus
Source: CORUM 5.0

Subunits:
- Esr1
- Pou1f1

Complex: Esr1-Pou1f1 complex